Reaction: CMP + ACETYLNEURAMINYL-23-BETA-D-GALACTOSYL-ET = CMP-N-acetyl-beta-neuraminate + D-Galactosyl-1,4-N-acetyl-beta-D-glucosaminyl-1,3-beta-D-galactosyl- 1,4-beta-D-glucosylceramide
Not balanced or not checked.

The same reaction in each source database:
- ModelSEED: CMP-N-acetylneuraminate + D-Galactosyl-1,4-N-acetyl-beta-D-glucosaminyl-1,3-beta-D-galactosyl- 1,4-beta-D-glucosylceramide = CMP + H+ + ACETYLNEURAMINYL-23-BETA-D-GALACTOSYL-ET

Names: 2.4.99.10-RXN.e; 2.4.99.10-RXN.g
EC numbers: 2.4.99.10 (Transferred entry: 2.4.99.6)
Source identifiers: ModelSEED rxn37931, ModelSEED rxn37932
MetaNetX MNXR182508
